Organism: Lactococcus lactis subsp. lactis (Streptococcus lactis)

Sub-pathway: D-galactose 6-phosphate and beta-D-glucose from lactose 6-phosphate
Step 1 of 1: 6-phospho-beta-galactosidase, gene lacG, UniProt P11546, EC 3.2.1.85
  a 6-phospho-beta-D-galactoside + H2O = D-galactose 6-phosphate + an alcohol [RHEA:24568]
  Evidence for the pathway: by sequence model

Pathway: lactose degradation (carbohydrate metabolism) in Lactococcus lactis subsp. lactis (Streptococcus lactis).
